clorophene
Homo sapiens, Comparative Toxicogenomics Database, MeSH C004660

Clorophene results in decreased activity of protein:
- DIO1 (PMID 29228274)

Clorophene results in increased activity of protein:
- NR1I2 (PMID 28728110)

Interactions in context:
- clorophene inhibits the reaction [[6-fluorotestosterone co-treated with Norgestrel] binds to and results in increased activity of AR protein] (PMID 33049310)
- clorophene inhibits the reaction [Dihydrotestosterone results in increased activity of AR protein] (PMID 28728110)
- clorophene binds to and results in increased activity of ESR1 protein (PMID 33049310)
- clorophene binds to and results in increased activity of ESR2 protein (PMID 33049310)
- clorophene binds to and results in increased activity of NR1I2 protein (PMID 33049310)
- clorophene binds to and results in increased activity of PPARG protein (PMID 33049310)
- clorophene binds to and results in increased activity of THRB protein (PMID 33049310)

Effects on cell and tissue processes:
- clorophene results in increased cellular response to DNA damage stimulus, in Hep G2 Cells (PMID 19591892)
